Admon2017 - Modelling tumor growth with immune response and drug using ordinary differential equations (BioModels BIOMD0000000904)

Organism: Homo sapiens
Publication: doi:10.11113/jt.v79.9791

Modelling tumor growth with immune response and drug using ordinary differential equations
Mohd Rashid Admon, Normah Maan
This is a mathematical study about tumor growth from a different perspective, with the aim of predicting and/or controlling the disease. The focus is on the effect and interaction of tumor cell with immune and drug. This paper presents a mathematical model of immune response and a cycle phase specific drug using a system of ordinary differential equations. Stability analysis is used to produce stability regions for various values of certain parameters during mitosis. The stability region of the graph shows that the curve splits the tumor decay and growth regions in the absence of immune response. However, when immune response is present, the tumor growth region is decreased. When drugs are considered in the system, the stability region remains unchanged as the system with the presence of immune response but the population of tumor cells at interphase and metaphase is reduced with percentage differences of 1.27 and 1.53 respectively. The combination of immunity and drug to fight cancer provides a better method to reduce tumor population compared to immunity alone.

Compartments: compartment (size 1)

Species
- Ti: initial 1.3; NCIT:C12922
- Tm: initial 1.2; NCIT:C12922
- I: initial 0.9; GO:0006955
- u: initial 0

Reactions
1. Increase in the population of tumor cell during interphase: (nothing) => Ti
   modifier: Tm (raises the rate)
   rate = compartment * Function_for_increase_in_the_population_of_tumor_cell_during_interphase(a4, Tm)
   NCIT:C25533
2. Decrease in the population of tumor cell during interphase: Ti => (nothing)
   modifier: I (raises the rate)
   rate = compartment * Function_for_decrease_in_the_population_of_tumor_cell_during_interphase(c1, I, d2, Ti, a1)
   NCIT:C157203
3. Increase in population of tumor cell during mitosis: (nothing) => Tm
   modifier: Ti (raises the rate)
   rate = compartment * Function_for_increase_in_the_population_of_tumor_cell_during_mitosis(a1, Ti)
   NCIT:C25533
4. Decrease in the population of tumor cell during mitosis: Tm => (nothing)
   modifiers: I (raises the rate), u
   rate = compartment * Function_for_decrease_in_the_population_of_tumor_cell_during_mitosis(d3, Tm, a4, c3, I, k1, k2, u)
   NCIT:C157203
5. induction of immune response due to tumor cell formation: (nothing) => I
   modifiers: Ti (raises the rate), Tm (raises the rate)
   rate = compartment * Function_for_formation_of_immune_response(k, p, I, Ti, Tm, n, alpha)
   NCIT:C25533
6. Decrease in the popoulation of immune response: I => (nothing)
   modifiers: Tm (raises the rate), u, Ti (raises the rate)
   rate = compartment * Function_for_decrease_in_the_population_of_immune_response(c2, I, c4, Tm, d1, k3, k4, u, Ti)
   NCIT:C157203
7. Decrease in drug: u => (nothing)
   rate = compartment * Function_for_decrease_in_drug(gamma, u)
   NCIT:C157203

Rules and equations
- d = 2 * a1 * a4 / (a1 + d2)

Functions
- Function_for_increase_in_the_population_of_tumor_cell_during_interphase(a4, Tm) = 2 * a4 * Tm
- Function_for_decrease_in_the_population_of_tumor_cell_during_mitosis(d3, Tm, a4, c3, I, k1, k2, u) = d3 * Tm + a4 * Tm + c3 * Tm * I + k1 * (-exp((-k2) * u)) * Tm
- Function_for_decrease_in_the_population_of_immune_response(c2, I, c4, Tm, d1, k3, k4, u, Ti) = c2 * I * Ti + c4 * Tm * I + d1 * I + k3 * (1 - exp((-k4) * u)) * I
- Function_for_decrease_in_the_population_of_tumor_cell_during_interphase(c1, I, d2, Ti, a1) = (c1 * I + d2) * Ti + a1 * Ti
- Function_for_increase_in_the_population_of_tumor_cell_during_mitosis(a1, Ti) = a1 * Ti
- Function_for_formation_of_immune_response(k, p, I, Ti, Tm, n, alpha) = k + p * I * (Ti + Tm)^n / (alpha + (Ti + Tm)^n)
- Function_for_decrease_in_drug(gamma, u) = gamma * u

Parameters
a1 = 1; a4 = 0.8; d1 = 0.29; d2 = 0.11; d3 = 0.4; c1 = 0.9; c3 = 0.9; c2 = 0.085; c4 = 0.085; k = 0.029; k1 = 0; k2 = 0.57
k3 = 0; k4 = 0.061; alpha = 0.2; p = 0.1; n = 3; gamma = 0